pyochelin biosynthesis (PWY-6408)

Organism: Pseudomonas aeruginosa PAO1
Source: PAMDB

Proteins
pyochelin synthetase (pchF, PA4225); pyochelin biosynthesis protein PchD (pchD, PA4228); dihydroaeruginoic acid synthetase (pchE, PA4226); pyochelin biosynthetic protein PchG (pchG, PA4224)

Metabolites
Hydrogen ion; AMP; ATP; Water; NADPH; NADP+; diphosphate; salicylate; L-Cysteine; cysteine-adenylate; salicylate-adenylate; pyochelin; S-Adenosylmethionine; S-Adenosylhomocysteine